Pathway figure: Altered gene expression in the JNK signaling pathway during diapause
Paper: Slowed aging during reproductive dormancy is reflected in genome-wide transcriptome changes in Drosophila melanogaster. Lucie Kučerová, et al. BMC Genomics. 2016;17:50. PMC4711038, Fig. 9
Possible Homo sapiens genes, matched automatically to the figure's text: TRAF4, TRAF6, MSN, TAB2, RAC1

Caption: Altered gene expression in the JNK signaling pathway during diapause. This scheme displays a generalized assembly (regardless tissue specificity) of relevant genes in the JNK signal pathway. Transcript levels (logarithmic fold change, LogFC) are given in red for upregulated, blue for downregulated and black for no significant change (ns; LogFC close to 0). The acronyms are listed in Additional file : Table S3 where also references and details of gene/protein functions are given. At the whole organism level diapausing flies demonstrate a moderate activation of JNK signaling as judged from an elevated expression of some target genes. There is also enhanced expression of JNK-responsive genes, known to be under FOXO (IIS) transcriptional control (Sesn and Fer1HCH)
